Pathway figure: NFKB functions as a molecular link between tumor cells and Th1/Tc1 T cells in the tumor microenvironment to exert radiation-mediated tumor suppression
Paper: NF-κB functions as a molecular link between tumor cells and Th1/Tc1 T cells in the tumor microenvironment to exert radiation-mediated tumor suppression. Priscilla S. Simon, et al. Oncotarget. 2016 Apr 26;7(17):23395-23415. PMC5029635, F14
Possible Homo sapiens genes, matched automatically to the figure's text: FAS, IRF3, CCL5, CCL2, TRADD, CASP8, CASP9, CASP3, FADD

Caption: A. Radiation initiates at least four molecular effects: 1) radiation activates the canonical NF-κB p65/p50 and p50/p50 complexes that directly bind to the TNFα promoter to activate its transcription; 2) radiation-activated canonical NF-κB p65/p50 and p50/p50 complexes also directly bind to the FAS promoter to activate its transcription to increase tumor cell sensitivity to apoptosis induction by FasL of tumor-infiltrating Tc1 cells; 3) radiation-activated NF-κB also up-regulates the T cell chemokines CCL2 and CCL5 to attract T cell infiltration to the tumor microenvironment; and 4) radiation-generated dsDNA fragments activate the STING pathway, as characterized by increased IRF3 and IFNβ expression, to induce T cell activation. B. TNFα in the tumor microenvironment induces tumor apoptosis and necroptosis in an autocrine manner, and RIP1 is a key molecular switch that determines whether TNFα induces cell death or survival signaling pathways. cIAP1 and cIAP2 ubiquitylates RIP1 in the TNFR cytoplasmic complex (complex I) and the ubiquitylated RIP1 promotes cell survival by preventing the formation of the death complex IIb. BV6 induces cIAP1 and cIAP2 degradation. Degradation of cIAP1 and cIAP2 leads to activation of caspase 9. Degradation of cIAP1 and cIAP2 also leads to deubiquitylation of RIP1. Deubiquitylated RIP1 dissociates from the membrane-bound TNFR complex I to form cytosolic complex IIb that mediates both caspase-dependent apoptosis and RIP3-dependent necroptosis.
